Organism: Paracidovorax citrulli (strain AAC00-1) (Acidovorax citrulli)

Member: NADPH-dependent 7-cyano-7-deazaguanine reductase, gene queF (Aave_1170), UniProt A1TLC4, EC 1.7.1.13
  7-aminomethyl-7-carbaguanine + 2 NADP(+) = 7-cyano-7-carbaguanine + 2 NADPH + 3 H(+) [RHEA:13409]
  Location: Cytoplasm
  Function: Catalyzes the NADPH-dependent reduction of 7-cyano-7-deazaguanine (preQ0) to 7-aminomethyl-7-deazaguanine (preQ1).
  Evidence for the pathway: by sequence model
Member: Queuine tRNA-ribosyltransferase, gene tgt (Aave_4479), UniProt A1TVN0, EC 2.4.2.29
  7-aminomethyl-7-carbaguanine + guanosine(34) in tRNA = 7-aminomethyl-7-carbaguanosine(34) in tRNA + guanine [RHEA:24104]
  Cofactors: Zn(2+)
  Evidence for the pathway: by sequence model

Pathway: tRNA-queuosine biosynthesis (trna modification) in Paracidovorax citrulli (strain AAC00-1) (Acidovorax citrulli).
